Organism: Mycobacterium tuberculosis (strain CDC 1551 / Oshkosh)

Sub-pathway: D-glycero-alpha-D-manno-heptose 7-phosphate and D-glycero-beta-D-manno-heptose 7-phosphate from sedoheptulose 7-phosphate
Step 1 of 1: Phosphoheptose isomerase, gene gmhA (MT0122), UniProt P9WGG0, EC 5.3.1.28
  2 D-sedoheptulose 7-phosphate = D-glycero-alpha-D-manno-heptose 7-phosphate + D-glycero-beta-D-manno-heptose 7-phosphate [RHEA:27489]
  Cofactors: Zn(2+)
  Location: Cytoplasm
  Function: Catalyzes the isomerization of sedoheptulose 7-phosphate in D-glycero-D-manno-heptose 7-phosphate.
  Evidence for the pathway: by sequence model

Pathway: D-glycero-D-manno-heptose 7-phosphate biosynthesis (carbohydrate biosynthesis) in Mycobacterium tuberculosis (strain CDC 1551 / Oshkosh).
